An enzyme

Reaction:
* ATP + oleandomycin = ADP + oleandomycin 2'-O-phosphate

Reactions in KEGG:
* ATP + Oleandomycin <=> ADP + Oleandomycin 2'-O-phosphate (R03780)

Substrates:
* ATP; oleandomycin

Products:
* ADP; oleandomycin 2'-O-phosphate

This enzyme is macrolide 2'-kinase.
EC 2.7.1.136
Class: Transferases > Transferring phosphorus-containing groups > Phosphotransferases with an alcohol group as acceptor
Systematic name: ATP:macrolide 2'-O-phosphotransferase

Comment:
* Erythromycin, spiramycin and some other macrolide antibiotics can also act as acceptors.

History:
* EC 2.7.1.136 created 1992

References:
* O'Hara K et al. Structure of a phosphorylated derivative of oleandomycin, obtained by reaction of oleandomycin with an extract of an erythromycin-resistant strain of Escherichia coli. J Antibiot (Tokyo) 41:823-7 (1988) PMID:3042731
